ethanolamine-phosphate cytidylyltransferase
Rhea reaction RHEA:24592

Enzyme classification: EC 2.7.7.14, ethanolamine-phosphate cytidylyltransferase
Equation: phosphoethanolamine + CTP + H(+) = CDP-ethanolamine + diphosphate
Left side:
- phosphoethanolamine [O-phosphonatoethanaminium(1−)]: CHEBI:58190; formula C2H7NO4P, charge -1; SMILES [NH3+]CCOP(=O)([O-])[O-]
- CTP [CTP(4−)]: CHEBI:37563; formula C9H12N3O14P3, charge -4; SMILES Nc1ccn([C@@H]2O[C@H](COP(=O)([O-])OP(=O)([O-])OP(=O)([O-])[O-])[C@@H](O)[C@H]2O)c(=O)n1
- H(+) [hydron]: CHEBI:15378; formula H, charge 1; SMILES [H+]
Right side:
- CDP-ethanolamine [CDP-ethanolamine(1−)]: CHEBI:57876; formula C11H19N4O11P2, charge -1; SMILES Nc1ccn([C@@H]2O[C@H](COP(=O)([O-])OP(=O)([O-])OCC[NH3+])[C@@H](O)[C@H]2O)c(=O)n1
- diphosphate [diphosphate(3−)]: CHEBI:33019; formula HO7P2, charge -3; SMILES O=P([O-])([O-])OP(=O)([O-])O
Reaction SMILES (left to right): [NH3+]CCOP(=O)([O-])[O-].NC1=NC(=O)N([C@@H]2O[C@H](COP(=O)([O-])OP(=O)([O-])OP(=O)([O-])[O-])[C@@H](O)[C@H]2O)C=C1.[H+]>>NC1=NC(=O)N([C@@H]2O[C@H](COP(=O)([O-])OP(=O)([O-])OCC[NH3+])[C@@H](O)[C@H]2O)C=C1.O=P([O-])([O-])OP(=O)([O-])O
Status: approved, chemically balanced.
Gene Ontology function: GO:0004306 ethanolamine-phosphate cytidylyltransferase activity
Cross-references: MetaCyc 2.7.7.14-RXN; Reactome R-HSA-1483190.2; KEGG R02038

Enzymes curated in Swiss-Prot (9 proteins, 9 organisms):
- Arabidopsis thaliana (Mouse-ear cress): PECT1, Ethanolamine-phosphate cytidylyltransferase (Q9ZVI9; physiological direction left-to-right; experimental; PMID:17189343)
- Homo sapiens (Human): PCYT2, Ethanolamine-phosphate cytidylyltransferase (Q99447; physiological direction left-to-right; experimental; PMID:31637422, PMID:9083101)
- Mus musculus (Mouse): Pcyt2, Ethanolamine-phosphate cytidylyltransferase (Q922E4; physiological direction left-to-right; experimental; PMID:17325045)
- Saccharomyces cerevisiae (strain ATCC 204508 / S288c) (Baker's yeast): ECT1, Ethanolamine-phosphate cytidylyltransferase (P33412; experimental; PMID:8982874)
- Bos taurus (Bovine): PCYT2, Ethanolamine-phosphate cytidylyltransferase (Q5EA75; physiological direction left-to-right; by similarity)
- Dictyostelium discoideum (Social amoeba): pctA, Ethanolamine-phosphate cytidylyltransferase (Q55BZ4; physiological direction left-to-right; by similarity)
- Encephalitozoon cuniculi (strain GB-M1) (Microsporidian parasite): MUQ1, Probable ethanolamine-phosphate cytidylyltransferase (Q8SQW6)
- Rattus norvegicus (Rat): Pcyt2, Ethanolamine-phosphate cytidylyltransferase (O88637; physiological direction left-to-right; by similarity)
- Schizosaccharomyces pombe (strain 972 / ATCC 24843) (Fission yeast): SPAC15E1.05c, Probable ethanolamine-phosphate cytidylyltransferase (Q9UTI6)

Literature: PMID:8982874, PMID:1323040, PMID:241749, PMID:2549956
